Methanol metabolism in Komagataella pastoris
Subsystem of Torres2019 - Contextualized P. pastoris GSMM under glucose growth and various oxygenation levels (BioModels MODEL1910040001), a genome-scale metabolic model of Komagataella pastoris. It holds 8 reactions and 13 genes.

1. superoxide dismutase, EC 1.15.1.1
   2 H+ + 2 Superoxide anion => Oxygen + H2O2  (cytosol)
   Genes: COBRAProtein488 or COBRAProtein487

2. superoxide dismutase, EC 1.15.1.1
   2 H+ + 2 Superoxide anion => H2O2 + Oxygen  (mitochondria)
   Genes: COBRAProtein490 or COBRAProtein489 or COBRAProtein491 or COBRAProtein487

3. catalase, EC 1.11.1.6
   2 H2O2 => Oxygen + 2 H2O  (peroxisome)
   Genes: COBRAProtein716 Closed in the default model.

4. Alcohol oxidase, EC 1.1.3.13
   Oxygen + Methanol => H2O2 + Formaldehyde  (peroxisome)
   Genes: COBRAProtein993 or COBRAProtein992 Closed in the default model.

5. Dihydroxyacetone synthase, EC 2.2.1.3
   Formaldehyde + D-Xylulose 5-phosphate => Glyceraldehyde 3-phosphate + Dihydroxyacetone  (peroxisome)
   Genes: COBRAProtein953 or COBRAProtein954 Closed in the default model.

6. formaldehyde dehydrogenase, EC 1.1.1.284
   NAD+ + S-(Hydroxymethyl)glutathione => H+ + NADH + S-Formylglutathione  (cytosol)
   Genes: COBRAProtein291 Closed in the default model.

7. S-Formylglutathione hydralase, EC 3.1.2.12
   H2O + S-Formylglutathione => H+ + Reduced glutathione + Formate  (cytosol)
   Genes: COBRAProtein932 Closed in the default model.

8. formaldehyde glutathione ligase (spontaneous), EC 4.4.1.22
   Reduced glutathione + Formaldehyde => S-(Hydroxymethyl)glutathione  (cytosol)
   Genes: COBRAProtein391